# ERF2 regulon

Organism: Arabidopsis thaliana
Source: AGRIS AtRegNet

Targets (3):
- CCR1 (AT1G15950), cinnamoyl coa reductase 1: direct, Taylor-Teeples et al. 2014, PMID 25533953
- PAL4 (AT3G10340), phenylalanine ammonia-lyase 4: direct, PMID 25533953
- IRX6 (AT5G15630), COBRA-like extracellular glycosyl-phosphatidyl inositol-anchored protein family: direct, Taylor-Teeples et al. 2014, PMID 25533953

Regulator gene: AT5G47220, ethylene responsive element binding factor 2
